SNORA70E (Homo sapiens): relations recorded in Comparative Toxicogenomics Database

SNORA70E is affected by versicolorin A [PMID 32106047].